Reaction: 2 reduced [NADPH--hemoprotein reductase] + (+)-exo-beta-bergamotene + 3 O2 = 2 oxidized [NADPH--hemoprotein reductase] + 5-dehydro-6-demethoxyfumagillol + 3 H2O
Not balanced or not checked.

The same reaction in each source database:
- Rhea: (+)-exo-beta-bergamotene + 2 reduced [NADPH--hemoprotein reductase] + 3 O2 = 5-dehydro-6-demethoxyfumagillol + 2 oxidized [NADPH--hemoprotein reductase] + 3 H2O + 2 H(+)

Names: 5-dehydro-6-demethoxyfumagillol synthase
EC numbers: 1.14.14.184 (5-dehydro-6-demethoxyfumagillol synthase)
Source identifiers: Rhea 74591
MetaNetX MNXR202127
